Equation: hydrocaffeoyl-CoA + (E)-caffeate = 3-(3,4-dihydroxyphenyl)propanoate + (E)-caffeoyl-CoA
Left side:
- hydrocaffeoyl-CoA [dihydrocaffeoyl-CoA(4−)]: CHEBI:87137; formula C30H40N7O19P3S, charge -4; SMILES CC(C)(COP(=O)([O-])OP(=O)([O-])OC[C@H]1O[C@@H](n2cnc3c(N)ncnc32)[C@H](O)[C@@H]1OP(=O)([O-])[O-])[C@@H](O)C(=O)NCCC(=O)NCCSC(=O)CCc1ccc(O)c(O)c1
- (E)-caffeate [trans-caffeate]: CHEBI:57770; formula C9H7O4, charge -1; SMILES O=C([O-])/C=C/c1ccc(O)c(O)c1
Right side:
- 3-(3,4-dihydroxyphenyl)propanoate: CHEBI:58744; formula C9H9O4, charge -1; SMILES O=C([O-])CCc1ccc(O)c(O)c1
- (E)-caffeoyl-CoA [trans-caffeoyl-CoA(4−)]: CHEBI:87136; formula C30H38N7O19P3S, charge -4; SMILES CC(C)(COP(=O)([O-])OP(=O)([O-])OC[C@H]1O[C@@H](n2cnc3c(N)ncnc32)[C@H](O)[C@@H]1OP(=O)([O-])[O-])[C@@H](O)C(=O)NCCC(=O)NCCSC(=O)/C=C/c1ccc(O)c(O)c1
Reaction SMILES (left to right): CC(C)(COP(=O)([O-])OP(=O)([O-])OC[C@H]1O[C@@H](N2C=NC3=C2N=CN=C3N)[C@H](O)[C@@H]1OP(=O)([O-])[O-])[C@@H](O)C(=O)NCCC(=O)NCCSC(=O)CCC1=CC(O)=C(O)C=C1.O=C([O-])/C=C/C1=CC(O)=C(O)C=C1>>O=C([O-])CCC1=CC=C(O)C(O)=C1.CC(C)(COP(=O)([O-])OP(=O)([O-])OC[C@H]1O[C@@H](N2C=NC3=C2N=CN=C3N)[C@H](O)[C@@H]1OP(=O)([O-])[O-])[C@@H](O)C(=O)NCCC(=O)NCCSC(=O)/C=C/C1=CC(O)=C(O)C=C1
Status: approved, chemically balanced.

Enzymes curated in Swiss-Prot (1 proteins, 1 organisms):
- Acetobacterium woodii: carA (F1CYZ5; experimental; PMID:23315745)

Literature: PMID:23315745

Enzyme classification: EC 2.8.3.23, caffeate CoA-transferase
Cross-references: MetaCyc RXN-16745; KEGG R11206
Rhea entry RHEA:38027.
